Tmem106b (MGI:MGI:1919150)
Organism: Mus musculus
Type: Gene Ontology causal activity model

Annotated activities:
- Tmem106b has ATPase binding [PMID 28728022]
- Tmem106b acts causally upstream of or within positive regulation of hydrolase activity (occurs in brain; occurs in lysosome; input Dpp7; input Ctsb) [PMID 28728022]
- Tmem106b acts causally upstream of or within lysosomal protein catabolic process (occurs in neuron) [PMID 28728022]
- Tmem106b acts causally upstream of or within lysosome organization (occurs in cerebral cortex neuron) [PMID 25066864]
- Tmem106b acts causally upstream of or within positive regulation of dendrite development (occurs in cerebral cortex neuron) [PMID 25066864]
- Tmem106b acts causally upstream of or within lysosomal lumen acidification (occurs in neuron) [PMID 28728022]
- Tmem106b acts causally upstream of or within regulation of lysosome organization [PMID 28728022]
- Tmem106b acts causally upstream of or within lysosomal transport (occurs in cerebral cortex neuron) [PMID 25066864]
Other statements:
- Tmem106b (located in lysosome (part of cerebral cortex neuron)) [PMID 25066864]